Organism: Shigella boydii serotype 4 (strain Sb227)

Member: GTP 3',8-cyclase, gene moaA (SBO_0668), UniProt Q324B1, EC 4.1.99.22
  GTP + AH2 + S-adenosyl-L-methionine = (8S)-3',8-cyclo-7,8-dihydroguanosine 5'-triphosphate + 5'-deoxyadenosine + L-methionine + A + H(+) [RHEA:49576]
  Cofactors: [4Fe-4S] cluster
  Evidence for the pathway: by sequence model
Member: Cyclic pyranopterin monophosphate synthase, gene moaC (SBO_0670), UniProt Q324A9, EC 4.6.1.17
  (8S)-3',8-cyclo-7,8-dihydroguanosine 5'-triphosphate = cyclic pyranopterin phosphate + diphosphate [RHEA:49580]
  Evidence for the pathway: by sequence model

Pathway: molybdopterin biosynthesis (cofactor biosynthesis) in Shigella boydii serotype 4 (strain Sb227).
